Fasl (MGI:MGI:99255)
Organism: Mus musculus
Type: Gene Ontology causal activity model

Annotated activities:
- Fasl acts causally upstream of or within release of sequestered calcium ion into cytosol by endoplasmic reticulum [PMID 26582200]
- Fasl acts causally upstream of or within obsolete positive regulation of cysteine-type endopeptidase activity [GO_REF:0000008]
- Fasl acts causally upstream of or within positive regulation of apoptotic process [PMID 14749367]
- Fasl acts causally upstream of or within extrinsic apoptotic signaling pathway via death domain receptors [PMID 26582200]
- Fasl acts causally upstream of or within retinal cell programmed cell death (occurs in retina) [PMID 14517994]
- Fasl acts causally upstream of or within apoptotic signaling pathway [PMID 15629131]
- Fasl acts causally upstream of or within extrinsic apoptotic signaling pathway via death domain receptors (occurs in mast cell; occurs in bone marrow) [PMID 15039234]
- Fasl acts causally upstream of or within retinal cell programmed cell death (occurs in optic cup) [PMID 14517994]
Other statements:
- Fasl (located in external side of plasma membrane (part of CD4-positive, alpha-beta T cell)) [PMID 16973387]
- Fasl (located in external side of plasma membrane (part of CD8-positive, alpha-beta T cell)) [PMID 16973387]